Reaction: a [Co(I) glycine betaine-specific corrinoid protein] (MNXM1134242) + H(+) (MNXM1) + methyl-coenzyme M (MNXM671) = a [methyl-Co(III) glycine betaine-specific corrinoid protein] (MNXM1134514) + coenzyme M (MNXM399)
Mass and charge balanced.
Compounds:
- a [Co(I) glycine betaine-specific corrinoid protein] (MNXM1134242; metacycM:CoI-MtgC-Proteins), C54H79CoN14O9*2, charge 0, SMILES [*]N[C@@H](CC1=CNC=[N+]1[Co-4]123N4C5=C(C)C6=[N+]1C(=CC1=[N+]2C(=C(C)C2=[N+]3[C@@](C)([C@H]4[C@H](CC(N)=O)[C@@]5(C)CCC(=O)NC[C@@H](C)O)[C@@](C)(CC(N)=O)[C@@H]2CCC(N)=O)[C@@](C)(CC(N)=O)[C@@H]1CCC(N)=O)C(C)(C)[C@@H]6CCC(N)=O)C([*])=O
- H(+) (MNXM1; mnx:PROTON), H, charge 1, SMILES [H+]
- methyl-coenzyme M (MNXM671; chebi:58286), C3H7O3S2, charge -1, SMILES CSCCS(=O)(=O)[O-]
- a [methyl-Co(III) glycine betaine-specific corrinoid protein] (MNXM1134514; metacycM:Methylated-MtgC-Proteins), C55H82CoN14O9*2, charge 1, SMILES [*]N[C@@H](CC1=CNC=[N+]1[Co-3]123(C)N4C5=C(C)C6=[N+]1C(=CC1=[N+]2C(=C(C)C2=[N+]3[C@@](C)([C@H]4[C@H](CC(N)=O)[C@@]5(C)CCC(=O)NC[C@@H](C)O)[C@@](C)(CC(N)=O)[C@@H]2CCC(N)=O)[C@@](C)(CC(N)=O)[C@@H]1CCC(N)=O)C(C)(C)[C@@H]6CCC(N)=O)C([*])=O
- coenzyme M (MNXM399; chebi:58319), C2H5O3S2, charge -1, SMILES O=S(=O)([O-])CCS

The same reaction in each source database:
- MetaCyc: a [methyl-Co(III) glycine betaine-specific corrinoid protein] + coenzyme M => methyl-CoM + a [Co(I) glycine betaine-specific corrinoid protein] + H+

Names: [methyl-Co(III) glycine betaine-specific corrinoid protein]--coenzyme M methyltransferase
EC numbers: 2.1.1.377 ([methyl-Co(III) glycine betaine-specific corrinoid protein]--coenzyme M methyltransferase)
Source identifiers: MetaCyc RXN-21057
MetaNetX MNXR192839
